MNXR202069: reaction in the MetaNetX namespace

Reaction: tRNA(Lys) + L-homoserine = L-homoseryl-tRNA(Lys) + H2O
Not balanced or not checked.
Compounds:
- tRNA(Lys) (MNXM1091290; rheaG:9697)
- L-homoserine (MNXM353; chebi:57476), C4H9NO3, charge 0, SMILES [NH3+][C@@H](CCO)C(=O)[O-]
- L-homoseryl-tRNA(Lys) (MNXM1563395; rheaG:18356)
- H2O (WATER; mnx:WATER), H2O, charge 0, SMILES [H]O[H]

The same reaction in each source database:
- Rhea 74259: L-homoseryl-tRNA(Lys) + H2O = tRNA(Lys) + L-homoserine + H(+)
